RAD21
Type: protein
Organism: Homo sapiens
Identifier: O60216
Protein name: Double-strand-break repair protein rad21 homolog

Targets:
- RAD21 up-regulates the activity of DNA_repair (phenotype) (indirect). PMID 20711430
- RAD21 is a component of Cohesin complex (complex). PMID 28430577
- RAD21 down-regulates the activity of ERG by relocalization. PMID 26607380
- RAD21 down-regulates the activity of GATA2 by relocalization. PMID 26607380
- RAD21 down-regulates the activity of RUNX1 by relocalization. PMID 26607380
- RAD21 down-regulates the quantity of APOB by transcriptional regulation. PMID 25575569
- RAD21 represses the expression of RUNX1 by transcriptional regulation. PMID 24321385